Proteomic analyses on chicken breast meat with white striping myopathy
Proteomic analyses on chicken breast meat with white striping myopathy. Byungwhi Kong, et al. Poult Sci. 2024 Jun;103(6):103682. PMC11016796, F2

BAG2 signaling pathway. (A) overall pathway related to BAG2 and HSP70. (B) Enlarged image of red boxes in Figure 2A. Color legends for shapes, lines, and arrows used in the figure were displayed in the left side of Figure 2A.

Automatic matches of the figure's words to Homo sapiens gene names (unchecked): TP53, BAG2, CDKN1A, PINK1, PRKN, MDM2
